Selenium
organism not stated, Comparative Toxicogenomics Database, MeSH D012643

Selenium results in decreased expression of mRNA:
- PTGS2 (PMID 20883674)

Selenium results in decreased localization of protein:
- RELA (PMID 17439952)

Interactions in context:
- SELENOP protein affects the abundance of Selenium (PMID 17553992)

Effects on cell and tissue processes:
- Selenium results in decreased response to mycotoxin (PMID 35792220)
- [Selenium results in decreased response to mycotoxin] which results in decreased susceptibility to T-2 Toxin (PMID 35792220)
